A KEGG ortholog group

[Reactions catalysed]
* 1-Phosphatidyl-1D-myo-inositol 4-phosphate + H2O <=> 1-Phosphatidyl-D-myo-inositol + Orthophosphate (R11680)

[Pathways]
* Inositol phosphate metabolism (map00562)
* Metabolic pathways (map01100)
* Phosphatidylinositol signaling system (map04070)

Name of this ortholog: phosphatidylinositol 4-phosphatase
KEGG ortholog K21797
Symbol: SAC1, SACM1L
EC: 3.1.3.-

[Genes in model organisms]
* Homo sapiens (human): SACM1L
* Mus musculus (house mouse): Sacm1l
* Drosophila melanogaster (fruit fly): Sac1
* Caenorhabditis elegans (nematode): sacm-1L
* Saccharomyces cerevisiae (budding yeast): SAC1
* Arabidopsis thaliana (thale cress): RHD4, SAC8, ATSAC1B
* Rattus norvegicus (rat): Sacm1l
* Danio rerio (zebrafish): sacm1la, sacm1lb
* Schizosaccharomyces pombe (fission yeast): sac11, sac12
* Oryza sativa japonica (Japanese rice): 4329650, 4332501, 4350352

[Cross-references]
* GO: 0034596

[References]
* Nemoto Y et al. Functional characterization of a mammalian Sac1 and mutants exhibiting substrate-specific defects in phosphoinositide phosphatase activity. J Biol Chem 275:34293-305 (2000) doi:10.1074/jbc.M003923200
* Foti M et al. Sac1 lipid phosphatase and Stt4 phosphatidylinositol 4-kinase regulate a pool of phosphatidylinositol 4-phosphate that functions in the control of the actin cytoskeleton and vacuole morphology. Mol Biol Cell 12:2396-411 (2001) doi:10.1091/mbc.12.8.2396
* Thole JM et al. Root hair defective4 encodes a phosphatidylinositol-4-phosphate phosphatase required for proper root hair development in Arabidopsis thaliana. Plant Cell 20:381-95 (2008) doi:10.1105/tpc.107.054304
* Despres B et al. Three SAC1-like genes show overlapping patterns of expression in Arabidopsis but are remarkably silent during embryo development. Plant J 34:293-306 (2003) doi:10.1046/j.1365-313X.2003.01720.x
